sodium arsenite (part 21 of 66)
Homo sapiens, Comparative Toxicogenomics Database, MeSH C017947

- [sodium arsenite results in increased abundance of Arsenic] which results in decreased expression of F2R mRNA (PMID 39836092)
- F2RL2 protein promotes the reaction [sodium arsenite results in increased expression of NES mRNA] (PMID 37939567)
- F2RL2 protein promotes the reaction [sodium arsenite results in increased expression of TUBB3 mRNA] (PMID 37939567)
- [[sodium arsenite results in increased abundance of Arsenic] co-treated with [manganese chloride results in increased abundance of Manganese]] results in increased expression of F2RL2 mRNA (PMID 39836092)
- [sodium arsenite results in increased abundance of Arsenic] which results in increased expression of F2RL2 mRNA (PMID 39836092)
- NFE2L2 protein promotes the reaction [sodium arsenite results in increased expression of F3 mRNA] (PMID 33814512)
- NFE2L2 protein promotes the reaction [sodium arsenite results in increased expression of F3 protein] (PMID 33814512)
- [sodium arsenite results in increased abundance of Arsenic] which results in increased expression of F8A3 mRNA (PMID 39836092)
- S-Adenosylmethionine inhibits the reaction [sodium arsenite results in decreased methylation of FABP1 promoter] (PMID 39746780)
- sodium arsenite results in increased expression of and affects the splicing of FABP3 mRNA (PMID 25879800)
- [sodium arsenite results in increased abundance of Arsenic] which results in decreased expression of FABP4 mRNA (PMID 36989998)
- [sodium arsenite results in increased abundance of Arsenic] which results in decreased expression of FABP4 protein (PMID 36989998)
- [sodium arsenite co-treated with lead acetate] results in decreased expression of FADS1 protein (PMID 38072110)
- [[sodium arsenite results in increased abundance of Arsenic] co-treated with [manganese chloride results in increased abundance of Manganese]] results in decreased expression of FADS2 mRNA (PMID 39836092)
- [sodium arsenite results in increased abundance of Arsenic] which results in decreased expression of FADS2 mRNA (PMID 39836092)
- [[sodium arsenite results in increased abundance of Arsenic] co-treated with [manganese chloride results in increased abundance of Manganese]] results in increased expression of FADS3 mRNA (PMID 39836092)
- [sodium arsenite results in increased abundance of Arsenic] which results in increased expression of FADS3 mRNA (PMID 39836092)
- [sodium arsenite results in increased abundance of arsenite] which results in increased expression of FADS3 mRNA (PMID 38630284)
- [[sodium arsenite results in increased abundance of Arsenic] co-treated with [manganese chloride results in increased abundance of Manganese]] results in increased expression of FAH mRNA (PMID 39836092)
- [sodium arsenite results in increased abundance of Arsenic] which results in increased expression of FAH mRNA (PMID 39836092)
- [sodium arsenite results in increased abundance of Arsenic] which results in increased expression of FAM110A mRNA (PMID 39836092)
- [[sodium arsenite results in increased abundance of Arsenic] co-treated with [manganese chloride results in increased abundance of Manganese]] results in decreased expression of FAM111B mRNA (PMID 39836092)
- [sodium arsenite results in increased abundance of Arsenic] which results in decreased expression of FAM111B mRNA (PMID 39836092)
- [sodium arsenite results in increased abundance of Arsenic] which results in increased expression of FAM117B mRNA (PMID 39836092)
- [[sodium arsenite results in increased abundance of Arsenic] co-treated with [manganese chloride results in increased abundance of Manganese]] results in increased expression of FAM118A mRNA (PMID 39836092)
- [sodium arsenite results in increased abundance of Arsenic] which results in increased expression of FAM118A mRNA (PMID 39836092)
- [[sodium arsenite results in increased abundance of Arsenic] co-treated with [manganese chloride results in increased abundance of Manganese]] results in decreased expression of FAM13B mRNA (PMID 39836092)
- [sodium arsenite results in increased abundance of Arsenic] which results in increased expression of FAM162A mRNA (PMID 39836092)
- [[sodium arsenite results in increased abundance of Arsenic] co-treated with [manganese chloride results in increased abundance of Manganese]] results in decreased expression of FAM171A2 mRNA (PMID 39836092)
- [[sodium arsenite results in increased abundance of Arsenic] co-treated with [manganese chloride results in increased abundance of Manganese]] results in increased expression of FAM174A mRNA (PMID 39836092)
- [sodium arsenite results in increased abundance of Arsenic] which results in increased expression of FAM174A mRNA (PMID 39836092)
- [[sodium arsenite results in increased abundance of Arsenic] co-treated with [manganese chloride results in increased abundance of Manganese]] results in increased expression of FAM174C mRNA (PMID 39836092)
- [sodium arsenite results in increased abundance of Arsenic] which results in decreased expression of FAM177A1 mRNA (PMID 39836092)
- [[sodium arsenite results in increased abundance of Arsenic] co-treated with [manganese chloride results in increased abundance of Manganese]] results in decreased expression of FAM185A mRNA (PMID 39836092)
- [sodium arsenite results in increased abundance of Arsenic] which results in decreased expression of FAM185A mRNA (PMID 39836092)
- [[sodium arsenite results in increased abundance of Arsenic] co-treated with [manganese chloride results in increased abundance of Manganese]] results in decreased expression of FAM200B mRNA (PMID 39836092)
- [sodium arsenite results in increased abundance of Arsenic] which results in decreased expression of FAM200B mRNA (PMID 39836092)
- [[sodium arsenite results in increased abundance of Arsenic] co-treated with [manganese chloride results in increased abundance of Manganese]] results in increased expression of FAM204A mRNA (PMID 39836092)
- [sodium arsenite results in increased abundance of Arsenic] which results in increased expression of FAM204A mRNA (PMID 39836092)
- [[sodium arsenite results in increased abundance of Arsenic] co-treated with [manganese chloride results in increased abundance of Manganese]] results in increased expression of FAM210A mRNA (PMID 39836092)
- [sodium arsenite results in increased abundance of Arsenic] which results in decreased expression of FAM210B mRNA (PMID 39836092)
- [sodium arsenite results in increased abundance of Arsenic] which results in increased expression of FAM216A mRNA (PMID 39836092)
- [[sodium arsenite results in increased abundance of Arsenic] co-treated with [manganese chloride results in increased abundance of Manganese]] results in increased expression of FAM219A mRNA (PMID 39836092)
- [sodium arsenite results in increased abundance of Arsenic] which results in increased expression of FAM219A mRNA (PMID 39836092)
- [[sodium arsenite results in increased abundance of Arsenic] co-treated with [manganese chloride results in increased abundance of Manganese]] results in increased expression of FAM229B mRNA (PMID 39836092)
- [sodium arsenite results in increased abundance of Arsenic] which results in decreased expression of FAM25A mRNA (PMID 39836092)
- [sodium arsenite results in increased abundance of Arsenic] which results in increased expression of FAM72B mRNA (PMID 39836092)
- [sodium arsenite results in increased abundance of Arsenic] which results in decreased expression of FAM76B mRNA (PMID 39836092)
- [Decitabine co-treated with trichostatin A] inhibits the reaction [sodium arsenite affects the methylation of FAM83A promoter] (PMID 18448484)
- Decitabine inhibits the reaction [sodium arsenite affects the methylation of FAM83A promoter] (PMID 18448484)
- [sodium arsenite affects the acetylation of H3-4 protein] which affects the methylation of FAM83A promoter (PMID 18448484)
- [[sodium arsenite results in increased abundance of Arsenic] co-treated with [manganese chloride results in increased abundance of Manganese]] results in increased expression of FAM83G mRNA (PMID 39836092)
- [sodium arsenite results in increased abundance of Arsenic] which results in increased expression of FAM83G mRNA (PMID 39836092)
- sodium arsenite results in decreased expression of and results in increased activity of FAM98A protein (PMID 30528433)
- [[sodium arsenite results in increased abundance of Arsenic] co-treated with [manganese chloride results in increased abundance of Manganese]] results in increased expression of FAM98A mRNA (PMID 39836092)
- [sodium arsenite results in increased abundance of Arsenic] which results in increased expression of FAM98A mRNA (PMID 39836092)
- [sodium arsenite results in increased abundance of Arsenic] which results in increased expression of FAM98B mRNA (PMID 39836092)
- [[sodium arsenite results in increased abundance of Arsenic] co-treated with [manganese chloride results in increased abundance of Manganese]] results in decreased expression of FANCA mRNA (PMID 39836092)
- [sodium arsenite results in increased abundance of Arsenic] which results in decreased expression of FANCA mRNA (PMID 39836092)
- [[sodium arsenite results in increased abundance of Arsenic] co-treated with [manganese chloride results in increased abundance of Manganese]] results in decreased expression of FANCB mRNA (PMID 39836092)
- [sodium arsenite results in increased abundance of Arsenic] which results in decreased expression of FANCB mRNA (PMID 39836092)
- [sodium arsenite results in increased abundance of Arsenic] which results in decreased expression of FANCC mRNA (PMID 39836092)
- [[sodium arsenite results in increased abundance of Arsenic] co-treated with [manganese chloride results in increased abundance of Manganese]] results in increased expression of FANCF mRNA (PMID 39836092)
- [sodium arsenite results in increased abundance of Arsenic] which results in increased expression of FANCF mRNA (PMID 39836092)
- [[sodium arsenite results in increased abundance of Arsenic] co-treated with [manganese chloride results in increased abundance of Manganese]] results in decreased expression of FANCI mRNA (PMID 39836092)
- [sodium arsenite results in increased abundance of Arsenic] which results in decreased expression of FANCI mRNA (PMID 39836092)
- [[sodium arsenite results in increased abundance of Arsenic] co-treated with [manganese chloride results in increased abundance of Manganese]] results in decreased expression of FANCL mRNA (PMID 39836092)
- [sodium arsenite results in increased abundance of Arsenic] which results in decreased expression of FANCL mRNA (PMID 39836092)
- sodium arsenite results in decreased expression of and results in increased activity of FARSB protein (PMID 30528433)
- [sodium arsenite co-treated with FASLG protein] results in increased cleavage of PARP1 protein (PMID 18977016)
- [sodium arsenite co-treated with N-(2-cyclohexyloxy-4-nitrophenyl)methanesulfonamide] results in increased localization of and results in increased stability of FASLG protein (PMID 16487513)
- [[sodium arsenite results in increased abundance of Arsenic] co-treated with [manganese chloride results in increased abundance of Manganese]] results in decreased expression of FASN mRNA (PMID 39836092)
- [sodium arsenite results in increased abundance of Arsenic] which results in decreased expression of FASN mRNA (PMID 39836092)
- [sodium arsenite results in increased abundance of Arsenic] which results in increased expression of FASTKD1 mRNA (PMID 39836092)
- [[sodium arsenite results in increased abundance of Arsenic] co-treated with [manganese chloride results in increased abundance of Manganese]] results in increased expression of FASTKD3 mRNA (PMID 39836092)
- [sodium arsenite results in increased abundance of Arsenic] which results in increased expression of FASTKD3 mRNA (PMID 39836092)
- [sodium arsenite co-treated with Cadmium Chloride co-treated with chromic oxide co-treated with chromous chloride co-treated with lead acetate] results in decreased expression of FAT1 mRNA (PMID 12634122)
- [[sodium arsenite results in increased abundance of Arsenic] co-treated with [manganese chloride results in increased abundance of Manganese]] results in decreased expression of FAT1 mRNA (PMID 39836092)
- [sodium arsenite results in increased abundance of Arsenic] which results in decreased expression of FAT1 mRNA (PMID 39836092)
- [[sodium arsenite results in increased abundance of Arsenic] co-treated with [manganese chloride results in increased abundance of Manganese]] results in decreased expression of FAT4 mRNA (PMID 39836092)
- [sodium arsenite results in increased abundance of Arsenic] which results in increased expression of FAU mRNA (PMID 39836092)
- [[sodium arsenite results in increased abundance of Arsenic] co-treated with [manganese chloride results in increased abundance of Manganese]] results in increased expression of FAXC mRNA (PMID 39836092)
- [sodium arsenite results in increased abundance of Arsenic] which results in increased expression of FAXC mRNA (PMID 39836092)
- [sodium arsenite results in increased abundance of Arsenic] which results in decreased expression of FAXDC2 mRNA (PMID 39836092)
- [[sodium arsenite results in increased abundance of Arsenic] co-treated with [manganese chloride results in increased abundance of Manganese]] results in decreased expression of FBH1 mRNA (PMID 39836092)
- [sodium arsenite results in increased abundance of Arsenic] which results in decreased expression of FBH1 mRNA (PMID 39836092)
- [sodium arsenite results in increased abundance of Arsenic] which results in increased expression of FBL mRNA (PMID 39836092)
- [sodium arsenite results in increased abundance of Arsenic] which results in decreased expression of FBLN1 mRNA (PMID 39836092)
- [[sodium arsenite results in increased abundance of Arsenic] co-treated with [manganese chloride results in increased abundance of Manganese]] results in decreased expression of FBN1 mRNA (PMID 39836092)
- [sodium arsenite results in increased abundance of Arsenic] which results in decreased expression of FBN1 mRNA (PMID 39836092)
- [[sodium arsenite results in increased abundance of Arsenic] co-treated with [manganese chloride results in increased abundance of Manganese]] results in decreased expression of FBN2 mRNA (PMID 39836092)
- [sodium arsenite results in increased abundance of Arsenic] which results in decreased expression of FBN2 mRNA (PMID 39836092)
- [[sodium arsenite results in increased abundance of Arsenic] co-treated with [manganese chloride results in increased abundance of Manganese]] results in decreased expression of FBXL2 mRNA (PMID 39836092)
- [sodium arsenite results in increased abundance of Arsenic] which results in decreased expression of FBXL20 mRNA (PMID 39836092)
- [[sodium arsenite results in increased abundance of Arsenic] co-treated with [manganese chloride results in increased abundance of Manganese]] results in decreased expression of FBXL4 mRNA (PMID 39836092)
- [sodium arsenite results in increased abundance of Arsenic] which results in decreased expression of FBXL4 mRNA (PMID 39836092)
- [[sodium arsenite results in increased abundance of Arsenic] co-treated with [manganese chloride results in increased abundance of Manganese]] results in increased expression of FBXL5 mRNA (PMID 39836092)
- [sodium arsenite results in increased abundance of Arsenic] which results in increased expression of FBXL5 mRNA (PMID 39836092)
- [sodium arsenite results in increased abundance of Arsenic] which results in decreased expression of FBXL7 mRNA (PMID 39836092)
- [sodium arsenite results in increased abundance of Arsenic] which results in decreased expression of FBXO10 mRNA (PMID 39836092)
- [sodium arsenite results in increased abundance of Arsenic] which results in decreased expression of FBXO11 mRNA (PMID 39836092)
- [sodium arsenite results in increased abundance of Arsenic] which results in increased expression of FBXO28 mRNA (PMID 39836092)
- [[sodium arsenite results in increased abundance of Arsenic] co-treated with [manganese chloride results in increased abundance of Manganese]] results in increased expression of FBXO3 mRNA (PMID 39836092)
- [sodium arsenite results in increased abundance of Arsenic] which results in increased expression of FBXO3 mRNA (PMID 39836092)
- [[sodium arsenite results in increased abundance of Arsenic] co-treated with [manganese chloride results in increased abundance of Manganese]] results in increased expression of FBXO30 mRNA (PMID 39836092)
- [sodium arsenite results in increased abundance of Arsenic] which results in increased expression of FBXO30 mRNA (PMID 39836092)
- [[sodium arsenite results in increased abundance of Arsenic] co-treated with [manganese chloride results in increased abundance of Manganese]] results in decreased expression of FBXO36 mRNA (PMID 39836092)
- [sodium arsenite results in increased abundance of Arsenic] which results in decreased expression of FBXO36 mRNA (PMID 39836092)
- [[sodium arsenite results in increased abundance of Arsenic] co-treated with [manganese chloride results in increased abundance of Manganese]] results in decreased expression of FBXO4 mRNA (PMID 39836092)
- [sodium arsenite results in increased abundance of Arsenic] which results in decreased expression of FBXO4 mRNA (PMID 39836092)
- [[sodium arsenite results in increased abundance of Arsenic] co-treated with [manganese chloride results in increased abundance of Manganese]] results in decreased expression of FBXO42 mRNA (PMID 39836092)
- [sodium arsenite results in increased abundance of Arsenic] which results in decreased expression of FBXO42 mRNA (PMID 39836092)
- [[sodium arsenite results in increased abundance of Arsenic] co-treated with [manganese chloride results in increased abundance of Manganese]] results in increased expression of FBXO46 mRNA (PMID 39836092)
- [[sodium arsenite results in increased abundance of Arsenic] co-treated with [manganese chloride results in increased abundance of Manganese]] results in decreased expression of FBXW5 mRNA (PMID 39836092)
- [sodium arsenite results in increased abundance of Arsenic] which results in decreased expression of FBXW5 mRNA (PMID 39836092)
- sodium arsenite results in decreased expression of and affects the splicing of FCER1G mRNA (PMID 25879800)
- [sodium arsenite results in increased abundance of Arsenic] which results in increased expression of FCHSD1 mRNA (PMID 39836092)
- [sodium arsenite results in increased abundance of Arsenic] which results in decreased expression of FDFT1 mRNA (PMID 39836092)
- [sodium arsenite results in increased abundance of Arsenic] which results in decreased expression of FDPS mRNA (PMID 39836092)
- [[sodium arsenite results in increased abundance of Arsenic] co-treated with [manganese chloride results in increased abundance of Manganese]] results in decreased expression of FDXR mRNA (PMID 39836092)
- [[sodium arsenite results in increased abundance of Arsenic] co-treated with [manganese chloride results in increased abundance of Manganese]] results in decreased expression of FEN1 mRNA (PMID 39836092)
- [sodium arsenite results in increased abundance of Arsenic] which results in decreased expression of FEN1 mRNA (PMID 39836092)
- [[sodium arsenite results in increased abundance of Arsenic] co-treated with [manganese chloride results in increased abundance of Manganese]] results in increased expression of FERMT1 mRNA (PMID 39836092)
- [[sodium arsenite results in increased abundance of Arsenic] co-treated with [manganese chloride results in increased abundance of Manganese]] results in increased expression of FERRY3 mRNA (PMID 39836092)
- [sodium arsenite results in increased abundance of Arsenic] which results in increased expression of FERRY3 mRNA (PMID 39836092)
- [[sodium arsenite results in increased abundance of Arsenic] co-treated with [manganese chloride results in increased abundance of Manganese]] results in increased expression of FGD4 mRNA (PMID 39836092)
- [sodium arsenite results in increased abundance of Arsenic] which results in increased expression of FGD4 mRNA (PMID 39836092)
- [sodium arsenite affects the acetylation of H3-4 protein] which affects the methylation of FGF5 promoter (PMID 18448484)
- [[sodium arsenite results in increased abundance of Arsenic] co-treated with [manganese chloride results in increased abundance of Manganese]] results in increased expression of FGF5 mRNA (PMID 39836092)
- [sodium arsenite results in increased abundance of Arsenic] which results in increased expression of FGF5 mRNA (PMID 39836092)
- [[sodium arsenite results in increased abundance of Arsenic] co-treated with [manganese chloride results in increased abundance of Manganese]] results in decreased expression of FGF9 mRNA (PMID 39836092)
- [sodium arsenite results in increased abundance of arsenite] which results in decreased expression of FGFR3 mRNA (PMID 32076005)
- [sodium arsenite results in increased abundance of Arsenic] which results in increased expression of FGFRL1 mRNA (PMID 39836092)
- FH protein affects the susceptibility to sodium arsenite (PMID 38977090)
- [FH protein affects the susceptibility to sodium arsenite] which affects the expression of HIF1A mRNA (PMID 38977090)
- ML-265 inhibits the reaction [sodium arsenite results in decreased expression of FH protein] (PMID 38977090)
- PKM protein affects the reaction [sodium arsenite results in decreased expression of FH protein] (PMID 38977090)
- [sodium arsenite results in increased abundance of Arsenic] which results in decreased expression of FH mRNA (PMID 39836092)
- [[sodium arsenite results in increased abundance of Arsenic] co-treated with [manganese chloride results in increased abundance of Manganese]] results in decreased expression of FHDC1 mRNA (PMID 39836092)
- [sodium arsenite results in increased abundance of Arsenic] which results in decreased expression of FHDC1 mRNA (PMID 39836092)
- Decitabine inhibits the reaction [sodium arsenite results in decreased expression of FHIT protein] (PMID 23618899)
- U 0126 inhibits the reaction [sodium arsenite results in decreased expression of FHIT protein] (PMID 23618899)
- sodium arsenite results in decreased expression of and affects the splicing of FHL2 mRNA (PMID 25879800)
- [[sodium arsenite results in increased abundance of Arsenic] co-treated with [manganese chloride results in increased abundance of Manganese]] results in decreased expression of FHL2 mRNA (PMID 39836092)
- [sodium arsenite results in increased abundance of Arsenic] which results in decreased expression of FHL2 mRNA (PMID 39836092)
- [[sodium arsenite results in increased abundance of Arsenic] co-treated with [manganese chloride results in increased abundance of Manganese]] results in increased expression of FHL3 mRNA (PMID 39836092)
- [sodium arsenite results in increased abundance of Arsenic] which results in increased expression of FHL3 mRNA (PMID 39836092)
- [[sodium arsenite results in increased abundance of Arsenic] co-treated with [manganese chloride results in increased abundance of Manganese]] results in decreased expression of FHOD1 mRNA (PMID 39836092)
- [sodium arsenite results in increased abundance of Arsenic] which results in decreased expression of FHOD1 mRNA (PMID 39836092)
- [[sodium arsenite results in increased abundance of Arsenic] co-treated with [manganese chloride results in increased abundance of Manganese]] results in decreased expression of FIBP mRNA (PMID 39836092)
- [sodium arsenite results in increased abundance of Arsenic] which results in decreased expression of FIBP mRNA (PMID 39836092)
- [[sodium arsenite results in increased abundance of Arsenic] co-treated with [manganese chloride results in increased abundance of Manganese]] results in decreased expression of FIG4 mRNA (PMID 39836092)
- [sodium arsenite results in increased abundance of Arsenic] which results in decreased expression of FIG4 mRNA (PMID 39836092)
- [[sodium arsenite results in increased abundance of Arsenic] co-treated with [manganese chloride results in increased abundance of Manganese]] results in decreased expression of FIGNL1 mRNA (PMID 39836092)
- [sodium arsenite results in increased abundance of Arsenic] which results in decreased expression of FIGNL1 mRNA (PMID 39836092)
- [[sodium arsenite results in increased abundance of Arsenic] co-treated with [manganese chloride results in increased abundance of Manganese]] results in decreased expression of FIRRM mRNA (PMID 39836092)
- [sodium arsenite results in increased abundance of Arsenic] which results in decreased expression of FIRRM mRNA (PMID 39836092)
- [[sodium arsenite results in increased abundance of Arsenic] co-treated with [manganese chloride results in increased abundance of Manganese]] results in increased expression of FJX1 mRNA (PMID 39836092)
- [[sodium arsenite results in increased abundance of Arsenic] co-treated with [manganese chloride results in increased abundance of Manganese]] results in increased expression of FKBP14 mRNA (PMID 39836092)
- [sodium arsenite results in increased abundance of Arsenic] which results in increased expression of FKBP14 mRNA (PMID 39836092)
- [sodium arsenite results in increased abundance of Arsenic] which results in increased expression of FKBP15 mRNA (PMID 39836092)
- [sodium arsenite co-treated with Tretinoin] results in increased expression of FKBP3 protein (PMID 39571964)
- [[sodium arsenite results in increased abundance of Arsenic] co-treated with [manganese chloride results in increased abundance of Manganese]] results in increased expression of FKBP4 mRNA (PMID 39836092)
- [sodium arsenite results in increased abundance of Arsenic] which results in increased expression of FKBP4 mRNA (PMID 39836092)
- [sodium arsenite co-treated with dimethylarsine analog co-treated with methylarsine analog] affects the expression of FKBP5 mRNA (PMID 25873331)
- [sodium arsenite co-treated with monomethylarsonic acid co-treated with Cacodylic Acid] affects the expression of FKBP5 mRNA (PMID 23192986)
- [sodium arsenite co-treated with Tretinoin] results in increased expression of FKBP7 protein (PMID 39571964)
- [[sodium arsenite results in increased abundance of Arsenic] co-treated with [manganese chloride results in increased abundance of Manganese]] results in decreased expression of FKBP8 mRNA (PMID 39836092)
- [sodium arsenite results in increased abundance of Arsenic] which results in decreased expression of FKBP8 mRNA (PMID 39836092)
- [[sodium arsenite results in increased abundance of Arsenic] co-treated with [manganese chloride results in increased abundance of Manganese]] results in increased expression of FLAD1 mRNA (PMID 39836092)
- [sodium arsenite results in increased abundance of Arsenic] which results in increased expression of FLCN mRNA (PMID 39836092)
- [sodium arsenite results in increased abundance of arsenite] which results in decreased expression of FLG mRNA (PMID 32076005)
- U 0126 inhibits the reaction [[sodium arsenite results in increased abundance of arsenite] which results in decreased expression of FLG mRNA] (PMID 32076005)
- [sodium arsenite results in increased abundance of Arsenic] which results in increased expression of FLI1 mRNA (PMID 39836092)
- [sodium arsenite results in increased abundance of Arsenic] which results in decreased expression of FLNA mRNA (PMID 39836092)
- [[sodium arsenite results in increased abundance of Arsenic] co-treated with [manganese chloride results in increased abundance of Manganese]] results in decreased expression of FLNB mRNA (PMID 39836092)
- [sodium arsenite results in increased abundance of Arsenic] which results in decreased expression of FLNB mRNA (PMID 39836092)
- [sodium arsenite co-treated with Tretinoin] results in increased expression of FLNC protein (PMID 39571964)
- [[sodium arsenite results in increased abundance of Arsenic] co-treated with [manganese chloride results in increased abundance of Manganese]] results in decreased expression of FLOT2 mRNA (PMID 39836092)
- [sodium arsenite results in increased abundance of Arsenic] which results in decreased expression of FLOT2 mRNA (PMID 39836092)
- [[sodium arsenite results in increased abundance of Arsenic] co-treated with [manganese chloride results in increased abundance of Manganese]] results in decreased expression of FLYWCH1 mRNA (PMID 39836092)
- [sodium arsenite results in increased abundance of Arsenic] which results in decreased expression of FLYWCH1 mRNA (PMID 39836092)
- [sodium arsenite results in increased abundance of Arsenic] which results in decreased expression of FLYWCH2 mRNA (PMID 39836092)
- [[sodium arsenite results in increased abundance of Arsenic] co-treated with [manganese chloride results in increased abundance of Manganese]] results in increased expression of FMN1 mRNA (PMID 39836092)
- [sodium arsenite results in increased abundance of Arsenic] which results in increased expression of FMN1 mRNA (PMID 39836092)
- epigallocatechin gallate inhibits the reaction [sodium arsenite results in increased expression of FN1 mRNA] (PMID 38146662)
- epigallocatechin gallate inhibits the reaction [sodium arsenite results in increased expression of FN1 protein] (PMID 38146662)
- [sodium arsenite results in increased abundance of Arsenic] which results in decreased expression of FN1 mRNA (PMID 39836092)
- [[sodium arsenite results in increased abundance of Arsenic] co-treated with [manganese chloride results in increased abundance of Manganese]] results in decreased expression of FN3KRP mRNA (PMID 39836092)
- [[sodium arsenite results in increased abundance of Arsenic] co-treated with [manganese chloride results in increased abundance of Manganese]] results in decreased expression of FNBP1L mRNA (PMID 39836092)
- [sodium arsenite results in increased abundance of Arsenic] which results in decreased expression of FNBP1L mRNA (PMID 39836092)
- [sodium arsenite results in increased abundance of Arsenic] which results in increased expression of FNDC3A mRNA (PMID 39836092)
